VHL: innate immunity interactions
Curated in InnateDB. Organism: Homo sapiens.

CUL2 interacts with VHL (physical association). anti tag coimmunoprecipitation, embryonic kidney cell line, PMID 17439941; anti tag coimmunoprecipitation, PMID 18323857; affinity chromatography technology, PMID 12604794; affinity chromatography technology, PMID 12048197; affinity chromatography technology, PMID 17439941; affinity chromatography technology, PMID 15966899; affinity chromatography technology, PMID 16611863; affinity chromatography technology, PMID 17353931; affinity chromatography technology, PMID 19030229; affinity chromatography technology, PMID 11865071; affinity chromatography technology, PMID 10823831; affinity chromatography technology, PMID 10421634; affinity chromatography technology, PMID 18173839; affinity chromatography technology, PMID 10587522; affinity chromatography technology, PMID 20049704; affinity chromatography technology, PMID 17132228; affinity chromatography technology, PMID 15060148; affinity chromatography technology, PMID 21942715; affinity chromatography technology, PMID 9122164; affinity chromatography technology, PMID 11024059; affinity chromatography technology, PMID 21145461; affinity chromatography technology, PMID 22286099; affinity chromatography technology, PMID 15611064; affinity chromatography technology, PMID 17339318; affinity chromatography technology, PMID 21685897; affinity chromatography technology, PMID 9751722; affinity chromatography technology, PMID 10318914; affinity chromatography technology, PMID 22234250; affinity chromatography technology, PMID 9447969; affinity chromatography technology, PMID 11779168; affinity chromatography technology, PMID 18187417; affinity chromatography technology, PMID 22086907; affinity chromatography technology, PMID 16261165; affinity chromatography technology, PMID 23401859; affinity chromatography technology, PMID 18323857; affinity chromatography technology, PMID 15601820; affinity chromatography technology, PMID 24469044
CUL2 physically interacts with VHL (physical interaction). anti tag coimmunoprecipitation, kidney cell line, PMID 15601820; pull down, PMID 11384984; pull down, PMID 10421634; pull down, PMID 9122164; two hybrid, PMID 10449727
CUL3 interacts with VHL (physical association). anti tag coimmunoprecipitation, epithelial cell, embryonic kidney cell line, PMID 21145461
Complex of 4 interactors (physical interaction). gst pull down, PMID 17936701
RBX1 physically interacts with VHL (physical interaction). anti tag coimmunoprecipitation, kidney cell line, PMID 15601820
TCEB1 physically interacts with VHL (physical interaction). anti tag coimmunoprecipitation, kidney cell line, PMID 15601820; x-ray crystallography, PMID 10205047; pull down, PMID 17558023; two hybrid, PMID 8674032; pull down, PMID 11739384; pull down, PMID 10421634; pull down, PMID 10587522; x-ray crystallography, PMID 12004076; two hybrid, PMID 17986458; pull down, PMID 9122164; pull down, PMID 7660130; two hybrid, PMID 10449727; pull down, PMID 17244529
VHL interacts with Prkcz (physical association). anti bait coimmunoprecipitation, PMID 17350623
VHL physically interacts with CARD9 (physical interaction). coimmunoprecipitation, monocyte, histiocytic lymphoma cell, PMID 17936701; anti tag coimmunoprecipitation, epithelial cell, cervical cancer cell line, PMID 17936701; pull down, PMID 17936701
VHL physically interacts with CSNK2A1 (physical interaction). anti tag coimmunoprecipitation, epithelial cell, cervical cancer cell line, PMID 17936701; enzymatic study, PMID 15824109
VHL physically interacts with TCEB2 (physical interaction). anti tag coimmunoprecipitation, kidney cell line, PMID 15601820; pull down, PMID 10587522; x-ray crystallography, PMID 12004076; x-ray crystallography, PMID 12050673; pull down, PMID 9122164; two hybrid, PMID 17986458; pull down, PMID 7660130; two hybrid, PMID 10449727